fumiquinazoline F-indoline-3'-ol (cpd32419) in ModelSEED biochemistry

formula C21H18N4O3, charge 0, mass 375.406; SMILES C[C@@H]1NC(=O)[C@@H](C[C@@]2(O)C=Nc3ccccc32)n2c1nc1ccccc1c2=O; InChIKey RVQNOOJOTDDOBU-LKNMKHRSSA-N

MetaCyc CPD-17881

Formed in:
- O2 + H+ + NADH-P-OR-NOP + FQF <=> H2O + NAD-P-OR-NOP + fumiquinazoline F-indoline-3'-ol (rxn43904)
Consumed in:
- H2O + ATP + fumiquinazoline F-indoline-3'-ol + CPD-17882 <=> PPi + AMP + 2 H+ + CPD-17883 (rxn48513)